SNX1: pathway-derived functional interactions
Reactome functional interaction network. Organism: Homo sapiens.

SNX1 acts on [activation, same complex] SNX2.
SNX1 acts on [activation] CDH1, CTNNB1, CTNND1.
SNX1 is functionally linked, without direction, to [activation, inhibition] F2R.